GBGT1 (Homo sapiens): relations recorded in Comparative Toxicogenomics Database
This database curates links between chemicals and genes. Its gene-to-gene pairs are inferred by rule, often only because both genes are linked to the same chemical, so the cited papers may not show a direct effect.

GBGT1 has its expression controlled by TGFB1 [PMID 30165855].
GBGT1 is affected by 17beta-estradiol [PMID 30165855]; 4,4'-sulfonyldiphenol [PMID 31601247]; Aflatoxin B2 alpha [PMID 30157460]; CGP 52608 [PMID 28238834]; N(alpha)-methyl-L-tryptophan [PMID 31054353]; S-(1,2-dichlorovinyl)-L-cysteine [PMID 35811015]; all-trans-retinoic acid [PMID 33167477]; benzo[a]pyrene [PMID 30157460]; benzo[e]pyrene [PMID 30157460]; carbamazepine [PMID 25979313]; entinostat [PMID 27188386]; fonofos [PMID 22847954]; gallic acid [PMID 34408198]; lead(0) [PMID 31636367]; lipopolysaccharide [PMID 35811015]; lithium chloride [PMID 23527032]; methapyrilene [PMID 30157460]; paracetamol [PMID 26690555]; parathion [PMID 22847954]; sodium arsenite [PMID 34032870]; terbufos [PMID 22847954].
GBGT1 is in a complex with RORA.